# AEBP2 (AE binding protein 2)

Organism: Homo sapiens
Source: CollecTRI
Content: signed transcription factor to target gene interactions collected from curated and text-mined resources

Repressed targets (1):
- FABP4 (fatty acid binding protein 4): GOA; PMID 10329662
